BioModels BIOMD0000000725, file MODEL1511020000_urn.xml: Salcedo-Sora2016 - Microbial folate biosynthesis and utilisation

Salcedo-Sora2016 - Microbial folate biosynthesis and utilisation
This model is described in the article:
A mathematical model of microbial folate biosynthesis and utilisation: implications for antifolate development.
Enrique Salcedo-Sora J, Mc Auley MT.
Mol Biosyst. 2016 Jan 21.
Abstract:
The metabolic biochemistry of folate biosynthesis and utilisation has evolved into a complex network of reactions. Although this complexity represents challenges to the field of folate research it has also provided a renewed source for antimetabolite targets. A range of improved folate chemotherapy continues to be developed and applied particularly to cancer and chronic inflammatory diseases. However, new or better antifolates against infectious diseases remain much more elusive. In this paper we describe the assembly of a generic deterministic mathematical model of microbial folate metabolism. Our aim is to explore how a mathematical model could be used to explore the dynamics of this inherently complex set of biochemical reactions. Using the model it was found that: (1) a particular small set of folate intermediates are overrepresented, (2) inhibitory profiles can be quantified by the level of key folate products, (3) using the model to scan for the most effective combinatorial inhibitions of folate enzymes we identified specific targets which could complement current antifolates, and (4) the model substantiates the case for a substrate cycle in the folinic acid biosynthesis reaction. Our model is coded in the systems biology markup language and has been deposited in the BioModels Database (MODEL1511020000), this makes it accessible to the community as a whole.

Compartments: compartment (size 1)

Species
- DAHP: initial 0.979608
- PEP: initial 16.0103; fixed
- Pi: initial 2.72554
- DHQ: initial 0.999409
- EP: initial 107.502; fixed
- DHSK: initial 1.92788
- SK: initial 5.06777
- SKP: initial 2
- CVPSK: initial 0.917431
- CM: initial 1.0092
- Gln: initial 381.001; fixed
- Glu: initial 960
- ADC: initial 0.990705
- Pyr: initial 1.00001
- pABA: initial 1.00378
- DHNTP: initial 4
- GTP: initial 487.487; fixed
- AHMDHP: initial 2.01877
- HAD: initial 2.00231
- PTHP: initial 1.0023
- AHMDPP: initial 0.987308
- DHP: initial 0.99638
- DHF: initial 1.14274
- THF: initial 8
- THFGlu: initial 1
- Gly: initial 499.997; fixed
- Ser: initial 6.80358; fixed
- myTHFGlu: initial 1.04351
- MTHFGlu: initial 1.0001
- Hcy: initial 1.00018; fixed
- Met: initial 0.999817
- dTMP: initial 0.99747
- dUMP: initial 20.0025; fixed
- meTHFGlu: initial 0.908238
- fTHFGlu: initial 1.83347
- fmtRNA: initial 0.996876
- mtRNA: initial 1.00312; fixed
- COTwo: initial 0.988683
- ADP: initial 2.82812
- ATP: initial 963.019; fixed
- NADP: initial 2
- NADPH: initial 12.1985; fixed
- AMP: initial 0.983533
- DLp: initial 0.70175
- SAmDLp: initial 1.00002
- Lp: initial 1.29823; fixed
- NAD: initial 0.701766
- NADH: initial 8.34982; fixed
- Ammonia: initial 0.989537
- Formyl: initial 8
- ffTHFGlu: initial 1

Reactions
1. R1: PEP + EP => DAHP + Pi
   modifiers: PEP, EP
   rate = compartment * Rate_Law_for_R1(vmax, PEP, EP, kpep, kep)
   with vmax = 578.76, kpep = 36, kep = 285
2. R2: DAHP => DHQ + Pi
   modifier: DAHP
   rate = compartment * Henri_Michaelis_Menten__irreversible(DAHP, Km, V)
   with Km = 4.7, V = 7.462
3. R3: DHQ => DHSK
   modifier: DHQ
   rate = compartment * Henri_Michaelis_Menten__irreversible(DHQ, Km, V)
   with Km = 58, V = 116.48
4. R4: DHSK + NADPH => SK + NADP
   modifiers: DHSK, NADPH
   rate = compartment * Rate_Law_for_R4(vmax, DHSK, NADPH, kdhsk, knadph)
   with vmax = 17290, kdhsk = 30, knadph = 11
5. R5: SK + ATP => SKP + ADP + Pi
   modifiers: SK, ATP
   rate = compartment * Rate_Law_for_R5(vmax, SK, ATP, ksk, katp)
   with vmax = 18200, ksk = 200, katp = 151.5
6. R6: SKP + PEP => CVPSK + Pi
   modifiers: SKP, PEP
   rate = compartment * Rate_Law_for_R6(SKP, vmax, PEP, kpep, kskp)
   with vmax = 1547, kpep = 93, kskp = 80
7. R7: CVPSK => CM + Pi
   modifier: CVPSK
   rate = compartment * Henri_Michaelis_Menten__irreversible(CVPSK, Km, V)
   with Km = 12.7, V = 728
8. R8: CM + Gln => ADC + Glu
   modifiers: CM, Gln
   rate = compartment * Rate_Law_for_R8(vmax, CM, Gln, kcm, kgln)
   with vmax = 26, kcm = 13, kgln = 1100
9. R9: ADC => pABA + Pyr
   modifier: ADC
   rate = compartment * Henri_Michaelis_Menten__irreversible(ADC, Km, V)
   with Km = 1.1, V = 2.2
10. R10: GTP => DHNTP + Formyl
   modifiers: THF (lowers the rate), GTP
   rate = compartment * Rate_Law_for_R10(vmax, GTP, kgtp, THF, kiTHF)
   with vmax = 1515.15, kgtp = 17.6, kiTHF = 0.157
11. R11: DHNTP => AHMDHP + HAD + Pi
   modifier: DHNTP
   rate = compartment * Henri_Michaelis_Menten__irreversible(DHNTP, Km, V)
   with Km = 7.4, V = 792.064
12. R27: DHNTP => PTHP + Pi
   modifier: DHNTP
   rate = compartment * Henri_Michaelis_Menten__irreversible(DHNTP, Km, V)
   with Km = 10, V = 22.659
13. R12: AHMDHP + ATP => AHMDPP + AMP
   modifiers: AHMDHP, ATP
   rate = compartment * Rate_Law_for_R12(vmax, AHMDHP, katp, ATP, kahmdhp)
   with vmax = 382.2, katp = 15, kahmdhp = 3.6
14. R14: DHP + Glu + ATP => DHF + ADP + Pi
   modifiers: DHP, Glu, ATP
   rate = compartment * Rate_Law_for_R14(vmax, DHP, Glu, kdhp, kglu, ATP, katp)
   with vmax = 2.821, kdhp = 1, kglu = 1380, katp = 100
15. R15: DHF + NADPH => THF + NADP
   modifiers: DHF, NADPH
   rate = compartment * Rate_Law_for_R15(vmax, DHF, NADPH, kdhf, knadph)
   with vmax = 3000, kdhf = 3, knadph = 6.12
16. R16: THF + Glu + ATP => THFGlu + ADP + Pi
   modifiers: DHF (lowers the rate), THF, Glu, ATP
   rate = compartment * Rate_Law_for_R16(vmax, THF, Glu, kthf, kglu, ATP, katp, DHF, kidhf)
   with vmax = 84.63, kthf = 26, kglu = 740, katp = 128, kidhf = 3.1
17. R17: THFGlu + Ser <=> myTHFGlu + Gly
   modifiers: THF (lowers the rate), THFGlu, Ser
   rate = compartment * Rate_Law_for_R17(vmax, THFGlu, Ser, kthfglu, kser, THF, kithf)
   with vmax = 682.5, kthfglu = 40, kser = 700, kithf = 0.157
18. R18b: DLp + Gly <=> SAmDLp + COTwo
   modifiers: DLp, Gly
   rate = compartment * Rate_Law_for_R18b(vmax, DLp, Gly, kgly, kdlp)
   with vmax = 751.66, kgly = 4505, kdlp = 290
19. R19: myTHFGlu + NADPH => MTHFGlu + NADP
   modifiers: DHF (lowers the rate), myTHFGlu, NADPH
   rate = compartment * Rate_Law_for_R19(vmax, myTHFGlu, NADPH, knadph, kmythfglu, DHF, kidhf)
   with vmax = 738.92, knadph = 19, kmythfglu = 33, kidhf = 0.428
20. R20: MTHFGlu + Hcy => THFGlu + Met
   modifiers: MTHFGlu, Hcy
   rate = compartment * Rate_Law_for_R20(vmax, MTHFGlu, Hcy, kmthfglu, khcy)
   with vmax = 379.925, kmthfglu = 30, khcy = 17
21. R21: myTHFGlu + dUMP => dTMP + DHF
   modifiers: DHF, myTHFGlu, dUMP
   rate = compartment * Rate_Law_for_R21(vmax, myTHFGlu, dUMP, kdump, kmythfglu, DHF, kidhf)
   with vmax = 49.14, kdump = 5.4, kmythfglu = 17, kidhf = 0.428
22. R22: myTHFGlu + NADP <=> meTHFGlu + NADPH
   modifiers: DHF (lowers the rate), myTHFGlu, NADP
   rate = compartment * Rate_Law_for_R22(vmax, myTHFGlu, NADP, kmythfglu, knadp, DHF, kidhf)
   with vmax = 1892.8, kmythfglu = 25, knadp = 22, kidhf = 0.428
23. R25: fTHFGlu + mtRNA <=> fmtRNA + THFGlu
   modifiers: fTHFGlu, mtRNA
   rate = compartment * Rate_Law_for_R25(vmax, fTHFGlu, mtRNA, kfthfglu, kmtrna)
   with vmax = 116.48, kfthfglu = 12.15, kmtrna = 1.07
24. R26: fTHFGlu + NADP <=> THFGlu + COTwo + NADPH
   modifiers: fTHFGlu, NADP
   rate = compartment * Rate_Law_for_R26(vmax, fTHFGlu, NADP, kfthfglu, knadp)
   with vmax = 59.332, kfthfglu = 7.85, knadp = 0.9
25. R18c: THFGlu + SAmDLp <=> myTHFGlu + Lp + Ammonia
   modifiers: THFGlu, SAmDLp
   rate = compartment * Rate_Law_for_R18c(vmax, THFGlu, kthfglu, SAmDLp, ksamdlp)
   with vmax = 196.56, kthfglu = 67.7, ksamdlp = 290
26. R18a: Lp + NADH <=> DLp + NAD
   modifiers: NADH, Lp
   rate = compartment * Rate_Law_for_R18a(vmax, NADH, Lp, knadh, klp)
   with vmax = 5432.7, knadh = 58, klp = 1280
27. R13: AHMDPP + pABA => DHP + Pi
   modifiers: AHMDPP, pABA
   rate = compartment * Rate_Law_for_R13(vmax, kahmdpp, kpaba, AHMDPP, pABA)
   with vmax = 105.014, kahmdpp = 3.15, kpaba = 2.6
28. R24: fTHFGlu + ADP + Pi <=> THFGlu + ATP + Formyl
   modifiers: fTHFGlu, ADP, Pi
   rate = compartment * Rate_Law_for_R24(vmax, kthfglu, kformyl, katp, fTHFGlu, ADP, Pi)
   with vmax = 15315.3, kthfglu = 134, kformyl = 3190, katp = 74.5
29. R23: meTHFGlu <=> fTHFGlu
   modifiers: meTHFGlu, fTHFGlu
   rate = compartment * (k1 * meTHFGlu - k2 * fTHFGlu)
   with k1 = 0.08, k2 = 0.031
30. R28: meTHFGlu => ffTHFGlu
   modifier: meTHFGlu
   rate = compartment * Henri_Michaelis_Menten__irreversible(meTHFGlu, Km, V)
   with Km = 67, V = 200
31. R29: ATP + ffTHFGlu => ADP + Pi + meTHFGlu
   modifiers: ATP, ffTHFGlu
   rate = compartment * Rate_Law_for_R29(vmax, ATP, ffTHFGlu, katp, kffthfglu)
   with vmax = 500, katp = 50, kffthfglu = 5

Functions
- Henri_Michaelis_Menten__irreversible(substrate, Km, V) = V * substrate / (Km + substrate)
- Rate_Law_for_R1(vmax, PEP, EP, kpep, kep) = vmax * EP * PEP / (kpep * kep + kpep * EP + kep * PEP + EP * PEP)
- Rate_Law_for_R6(PEP, vmax, SKP, kpep, kskp) = vmax * PEP * SKP / (kpep * kskp + kpep * SKP + kskp * PEP + SKP * PEP)
- Rate_Law_for_R8(vmax, CM, Gln, kcm, kgln) = vmax * CM * Gln / (kcm * kgln + kcm * Gln + kgln * CM + CM * Gln)
- Rate_Law_for_R14(vmax, DHP, Glu, kdhp, kglu, ATP, katp) = vmax * DHP * Glu * ATP / (kdhp * kglu * katp + kdhp * (Glu + ATP) + kglu * (DHP + ATP) + katp * (Glu + ATP) + DHP * Glu * ATP)
- Rate_Law_for_R16(vmax, THF, Glu, kthf, kglu, ATP, katp, DHF, kidhf) = vmax * THF * Glu * ATP / (kthf * (1 + DHF / kidhf) * kglu * katp + kthf * (Glu + ATP) + kglu * (THF + ATP) + katp * (THF + Glu) + THF * Glu * ATP)
- Rate_Law_for_R17(vmax, THFGlu, Ser, kthfglu, kser, THF, kithf) = vmax * THFGlu * Ser / (kthfglu * (1 + THF / kithf) * kser + kthfglu * Ser + kser * THFGlu + THFGlu * Ser)
- Rate_Law_for_R18c(vmax, THFGlu, kthfglu, SAmDLp, ksamdlp) = vmax * THFGlu * SAmDLp / (kthfglu * ksamdlp + kthfglu * SAmDLp + ksamdlp * THFGlu + THFGlu * SAmDLp)
- Rate_Law_for_R20(vmax, MTHFGlu, Hcy, kmthfglu, khcy) = vmax * MTHFGlu * Hcy / (kmthfglu * khcy + kmthfglu * Hcy + khcy * MTHFGlu + MTHFGlu * Hcy)
- Rate_Law_for_R21(vmax, myTHFGlu, dUMP, kdump, kmythfglu, DHF, kidhf) = vmax * myTHFGlu * dUMP / (kmythfglu * (1 + DHF / kidhf) * kdump + kmythfglu * dUMP + kdump * myTHFGlu + myTHFGlu * dUMP)
- Rate_Law_for_R18b(vmax, Gly, DLp, kgly, kdlp) = vmax * Gly * DLp / (kgly * kdlp + kgly * DLp + kdlp * Gly + Gly * DLp)
- Rate_Law_for_R18a(vmax, NADH, Lp, knadh, klp) = vmax * NADH * Lp / (knadh * klp + knadh * Lp + klp * NADH + NADH * Lp)
- Rate_Law_for_R4(vmax, DHSK, NADPH, kdhsk, knadph) = vmax * DHSK * NADPH / (kdhsk * knadph + kdhsk * NADPH + knadph * DHSK + DHSK * NADPH)
- Rate_Law_for_R5(vmax, SK, ATP, ksk, katp) = vmax * SK * ATP / (ksk * katp + ksk * ATP + katp * SK + SK * ATP)
- Rate_Law_for_R12(vmax, ATP, katp, AHMDHP, kahmdhp) = vmax * AHMDHP * ATP / (kahmdhp * katp + katp * AHMDHP + kahmdhp * ATP + AHMDHP * ATP)
- Rate_Law_for_R15(vmax, DHF, NADPH, kdhf, knadph) = vmax * DHF * NADPH / (kdhf * knadph + kdhf * NADPH + knadph * DHF + DHF * NADPH)
- Rate_Law_for_R19(vmax, myTHFGlu, NADPH, knadph, kmythfglu, DHF, kidhf) = vmax * myTHFGlu * NADPH / (kmythfglu * (1 + DHF / kidhf) * knadph + kmythfglu * NADPH + knadph * myTHFGlu + myTHFGlu * NADPH)
- Rate_Law_for_R22(vmax, myTHFGlu, NADP, kmythfglu, knadp, DHF, kidhf) = vmax * myTHFGlu * NADP / (kmythfglu * (1 + DHF / kidhf) * knadp + kmythfglu * NADP + knadp * myTHFGlu + myTHFGlu * NADP)
- Rate_Law_for_R25(vmax, fTHFGlu, mtRNA, kfthfglu, kmtrna) = vmax * fTHFGlu * mtRNA / (kfthfglu * kmtrna + kfthfglu * mtRNA + kmtrna * fTHFGlu + fTHFGlu * mtRNA)
- Rate_Law_for_R26(vmax, fTHFGlu, NADP, kfthfglu, knadp) = vmax * fTHFGlu * NADP / (kfthfglu * knadp + kfthfglu * NADP + knadp * fTHFGlu + fTHFGlu * NADP)
- Rate_Law_for_R13(vmax, kahmdpp, kpaba, AHMDPP, pABA) = vmax * AHMDPP * pABA / (kahmdpp * kpaba + kpaba * AHMDPP + kahmdpp * pABA + AHMDPP * pABA)
- Rate_Law_for_R24(vmax, kthfglu, kformyl, katp, THFGlu, Formyl, ATP) = vmax * THFGlu * Formyl * ATP / (kthfglu * kformyl * katp + kthfglu * (Formyl + ATP) + kformyl * (THFGlu + ATP) + katp * (Formyl + THFGlu) + THFGlu * Formyl * ATP)
- Rate_Law_for_R10(vmax, GTP, kgtp, THF, kiTHF) = vmax * GTP / (kgtp * (1 + THF / kiTHF) + GTP)
- Rate_Law_for_R29(vmax, ATP, ffTHFGlu, katp, kffthfglu) = vmax * ATP * ffTHFGlu / (katp * kffthfglu + katp * ffTHFGlu + kffthfglu * ATP + ATP * ffTHFGlu)